Reaction: N-acetylneuraminate + Gal-beta1->4GlcNAc-beta1->3(3Gal-beta1->4GlcNAc-beta1->6)Gal-beta1->4GlcNAc-beta1->3Gal-beta1->4Glc-beta1->1'Cer = Neu5Ac-alpha2->3Gal-beta1->4GlcNAc-beta1->3(Neu5Ac-alpha2->3Gal-beta1->4GlcNAc-beta1->6)Gal-beta1->4GlcNAc-beta1->3Gal-beta1->4Glc-beta1->1'Cer + H2O
Not balanced or not checked.
Compounds:
- N-acetylneuraminate (MNXM1106046; chebi:35418), C11H18NO9, charge -1, SMILES CC(=O)N[C@H]1[C@H]([C@H](O)[C@H](O)CO)OC(O)(C(=O)[O-])C[C@@H]1O
- Gal-beta1->4GlcNAc-beta1->3(3Gal-beta1->4GlcNAc-beta1->6)Gal-beta1->4GlcNAc-beta1->3Gal-beta1->4Glc-beta1->1'Cer (MNXM167770; sabiorkM:29384)
- Neu5Ac-alpha2->3Gal-beta1->4GlcNAc-beta1->3(Neu5Ac-alpha2->3Gal-beta1->4GlcNAc-beta1->6)Gal-beta1->4GlcNAc-beta1->3Gal-beta1->4Glc-beta1->1'Cer (MNXM168680; sabiorkM:29385)
- H2O (WATER; mnx:WATER), H2O, charge 0, SMILES [H]O[H]

The same reaction in each source database:
- SABIO-RK: H2O + Neu5Ac-alpha2->3Gal-beta1->4GlcNAc-beta1->3(Neu5Ac-alpha2->3Gal-beta1->4GlcNAc-beta1->6)Gal-beta1->4GlcNAc-beta1->3Gal-beta1->4Glc-beta1->1'Cer = N-Acetylneuraminate + Gal-beta1->4GlcNAc-beta1->3(3Gal-beta1->4GlcNAc-beta1->6)Gal-beta1->4GlcNAc-beta1->3Gal-beta1->4Glc-beta1->1'Cer

Names: exo-alpha-sialidase
EC numbers: 3.2.1.18 (exo-alpha-sialidase)
Source identifiers: SABIO-RK 13772
MetaNetX MNXR132320
